MNXR131175: 1,4-lactonase

Reaction: Unknown = 5-(Thiobutyl)butyrolactone + H2O
Not balanced or not checked.
Compounds:
- Unknown (MNXM1104963; sabiorkM:7)
- 5-(Thiobutyl)butyrolactone (MNXM166527; sabiorkM:27499)
- H2O (WATER; mnx:WATER), H2O, charge 0, SMILES [H]O[H]
EC numbers: 3.1.1.25 (1,4-lactonase)

The same reaction in each source database:
- SABIO-RK 12230: H2O + 5-(Thiobutyl)butyrolactone = Unknown
